Regulon: Zur regulon
Species: Vibrio vulnificus CMCP6
Database: RegPrecise 3
Biological process: Zinc homeostasis
Effector: Zinc ion, (Zn2+)
Regulator family: FUR
Regulog: Zur - Vibrionales
Regulator type: Transcription factor
Regulation mode: repressor
Size: 13 genes in 7 operons
Method: comparative genomics reconstruction; positions are relative to the first gene's start codon

Regulated operons:
- omr-znuA2-znuB2. Site: GAAATGTTATAACATAACATTTG at -125 (score 6.7). Genes: omr (VV1_0360): predicted zinc-related TonB-dependent outer membrane transporter; znuA2 (VV1_0359): Zinc ABC transporter, periplasmic-binding protein ZnuA; znuB2 (VV1_0358): Zinc ABC transporter, inner membrane permease protein ZnuB.
- rpmE2. Site: AATATGTTATAACATAACAATTA at -37 (score 6.7). Genes: rpmE2 (VV1_1840): LSU ribosomal protein L31p.
- ribA. Site: TTATTGTTATAATATAACAAAAC at -144 (score 6.1). Genes: ribA (VV1_2234): GTP cyclohydrolase II (EC 3.5.4.25).
- znuA. Site: TGAGTGTTATAATGTAACATTTT at -58 (score 6.3). Genes: znuA (VV1_0151): Zinc ABC transporter, periplasmic-binding protein ZnuA.
- zbp. Site: TAGCTGTTATATTGTAACACTTT at -381 (score 5.6). Genes: zbp (VV1_0717): Predicted zinc-binding protein.
- znuC-znuB. Site: AAAATGTTACATTATAACACTCA at -46 (score 6.3). Genes: znuC (VV1_0152): Zinc ABC transporter, ATP-binding protein ZnuC; znuB (VV1_0153): Zinc ABC transporter, inner membrane permease protein ZnuB.
- zbp-VV1_0719-VC2554-VC2555. Site: TAGCTGTTATATTGTAACACTTT at -381 (score 5.6). Genes: zbp (VV1_0717): Predicted zinc-binding protein; VV1_0719: ABC-type antimicrobial peptide transport system, ATPase component; VC2554 (VV1_0720): ABC-type antimicrobial peptide transport system, permease component; VC2555 (VV1_0721): FIG003461: hypothetical protein.
